Signaling pathway between HGF/c-Met and Notch1/Jagged1
Correlation between HGF/c-Met and Notch1 signaling pathways in human gastric cancer cells. Kuo-Hung Huang, et al. Oncol Rep. 2018 Jul;40(1):294-302. PMC6059752, F6

Signaling pathway between HGF/c-Met and Notch1/Jagged1. HGF binds to the c-Met receptor and activates the c-Met signaling pathway. The N1IC domain is cleaved and translocates into the nucleus after Jagged1-mediated activation of Notch1 receptor. Both HGF/c-Met and Jagged1/Notch1 pathways activate the COX-2 promoter and enhance cell proliferation and migration in human gastric cancer cells. HGF, hepatocyte growth factor; N1IC, Notch1 intracellular domain; PGE2, prostaglandin E2.

Candidate Homo sapiens genes, from OCR of the figure and alias matching: NOTCH3, RBPJ, SLTM, NOTCH4, NOTCH2, NOTCH1, HGF
